guanosine deoxyribonucleotides de novo biosynthesis I

Organisms with evidence: Salmonella enterica, Saccharomyces cerevisiae, Homo sapiens, Escherichia coli, Arabidopsis thaliana
Source: PlantCyc 17.0

Reactions in order:
1. GDP + a reduced thioredoxin => dGDP + an oxidized thioredoxin + H2O (EC 1.17.4.1; GDPREDUCT-RXN)
   enzyme: ribonucleoside-phosphate reductase [Arabidopsis thaliana], encoded by AT3G27060; evidence: PMID 16399800. Note: The cDNA encoding the small subunit (R2) of ribonucleotide reductase (RNR) has been identified and characterized in Arabidopsis thaliana. The gene (At3g27060, TSO2) belongs to a small gene family of three members which encode for the small subunit of RNR. Mutation in the TSO2 gene resulted in significantly reduced deoxynucleoside triphosphate levels (dNTP's) and developmental defects but was not lethal which has been discussed as a consequence of the presence of two more redundant genes (RNR2A, RNR2B) encoding for the small subunit or RNR.
   enzyme: ribonucleoside-diphosphate reductase [Arabidopsis thaliana], encoded by AT5G40942; evidence: PMID 16399800. Note: The cDNA encoding the small subunit (R2) of ribonucleotide reductase (RNR) has been identified and characterized in Arabiodpsis thaliana. The gene (At5g40942, RNR2B) belongs to a small gene family of three members which encode for the small subunit of RNR. Mutation in the RNR2B gene resulted in reduced deoxynucleoside triphosphate levels (dNTP's) and developmental defects but was not lethal which has been discussed as a consequence of the presence of two more redundant genes (RNR2A, TSO2) encoding for the small subunit or RNR.
   enzyme: GDP reductase [Arabidopsis thaliana], gene not recorded (protein ribonucleoside-pyrophosphate reductase); evidence: PMID 10542051, 17346262, 19492792, 16368684, 15158709, 7821432, 16399800. Note: General Background Ribonucleotide reductases (RNRs) catalyze the conversion of ribonucleotides to 2'-deoxyribonucleotides which are the precursors for DNA synthesis and repair. These enzymes are divided into three classes, I, II and III. Class I has been divided into classes Ia and Ib and recently class Ic was added (in ). All three classes share a conserved active site cysteine residue that is converted to a cysteinyl radical which abstracts a hydrogen atom form the ribose ring of the substrate. Classes I, II and III are distinguished by their metal and cofactor requirements and may vary in subunit composition, residues involved in catalysis, dependence on dioxygen, use of NDP and/or NTP substrates, electron source used as reductant, and number of allosteric sites. Class Ia enzymes are found in eukaryotes, eubacteria, bacteriophages and viruses (see the enzymes from humans, Arabidopsis thaliana and "E. coli). Class Ib enzymes are found in eubacteria (see ribonucleoside-diphosphate reductase 2 from E. coli). A class Ic enzyme has been identified in Chlamydia trachomatis. Class II enzymes have been found mostly in archaea and eubacteria (see the enzyme from Thermotoga maritima), although they were also reported from the eukaryotes Euglena gracilis and Dictyostelium discoideum. Class III (anaerobic, oxygen-sensitive) enzymes have been found in archaea, eubacteria and bacteriophages (see ribonucleoside-triphosphate reductase from E. coli). Reviewed in. About This Enzyme The class Ia ribonucleoside-diphosphate reductase (RDPR) from Arabidopsis thaliana catalyzes the conversion of all four ribonucleoside diphosphates to deoxyribonucleoside diphosphates. The active protein is a heterotetramer with an α2β2 structure. The large subunit is encoded by a single gene (AT2G21790) in the Arabidopsis genome, while the small subunit is encoded by three genes - AT3G23580, TSO2, and RNR2B. The cDNAs encoding both subunits of the Arabidopsis thaliana ribonucleotide reductase were isolated, and the proteins were recombinantly expressed in E. coli. The proteins formed an active holoenzyme and demonstrated ribonucleotide reductase activity [PMID 10542051]. The small subunit provides a dinuclear non-heme iron center and a stable tyrosyl radical while the large subunit provides the substrate-binding site, an activation site, and a specificity site. A mutation in the large subunit (clr8- crinkled leaves 8) causes chloroplast malformation and affects leaf development.
2. ATP + dGDP => ADP + dGTP (EC 2.7.4.6; DGDPKIN-RXN)
   enzyme: dGDP kinase [Arabidopsis thaliana], encoded by AT4G09320; evidence: PMID 15465053. Note: Nucleoside diphosphate kinase (NDPK) is a ubiquitous housekeeping enzyme that catalyzes the transfer of a γ-phosphoryl group from a nucleoside triphosphate (NTP) to a nucleoside diphosphate (NDP) via a transient phosphorylation of a conserved histidine residue. While all of the eukaryotic NDPKs are homohexamers, some of the prokaryotic enzymes are homotetramers. In plants, NDPKs are involved in responses to heat stress, UV-B light signaling, growth, reactive oxygen species signaling, and phytochrome signaling. Arabidopsis thaliana expresses four NDPKs, which have been named NDPK1, NDPK2, NDPK3 and NDPK4. The main difference among the different isoforms involves their regulation. For example. NDPK2 is activated by phytochromes, while NDPK1 is not. The NDPK1, NDPK2 and NDPK3 proteins were purified and crystalized, and the crystal structures were reported.

Genes (3): AT3G27060, AT5G40942, AT4G09320

Identifier: PWY-7226
Pathway class: Guanosine Deoxyribonucleotide De Novo Biosynthesis
Part of: superpathway of purine nucleotides de novo biosynthesis I
Expected taxonomic range: Eukaryota; Archaea; Bacteria

Summary:
Once the ribonucleoside GDP is formed (see guanosine ribonucleotides de novo biosynthesis), it can be reduced to the deoxy form dGDP by the enzyme ribonucleoside diphosphate reductase. This enzyme can only accept ribonucleoside diphosphates, and are inacative with the mono- or triphosphate forms. dGDP is phosphorylated to the DNA precursor dGTP by the broad-substrate range nucleoside diphosphate kinase. This pathway is universal, and is found in archaea, bacteria, plants, fungi and animals.
